Nitric Acid
Homo sapiens, Comparative Toxicogenomics Database, MeSH D017942

Nitric Acid results in decreased activity of protein:
- CA1, CA2, CA4, CA5A, CA9 (PMID 15664814)
